Reaction: L alaninyltryptophan (MNXM1092544) [side 1] = L alaninyltryptophan (MNXM1092544) [side 2]
Mass and charge balanced. Transport between compartments.
Compounds:
- L alaninyltryptophan (MNXM1092544; biggM:alatrp)

The same reaction in each source database:
- BiGG: L alaninyltryptophan [periplasm] = L alaninyltryptophan [extracellular]
- BiGG: L alaninyltryptophan [model boundary] = L alaninyltryptophan [extracellular]

Names: L Alaninyltryptophan transport via diffusion extracellular to periplasm; L alaninyltryptophan exchange

Source identifiers: BiGG ALATRPtex, BiGG EX_alatrp_e
MetaNetX MNXR154549
